proanthocyanidins biosynthesis from flavanols

Source: MetaCyc pathway diagram

Processes:
1. a (2R,3S,4S)-leucoanthocyanidin + O2 + 2-oxoglutarate => a (4S)- 2,3-dehydroflavan-3,4-diol + H2O + succinate + CO2
   catalysed by: LDOX; anthocyanidin synthase
2. H+ + a (4S)- 2,3-dehydroflavan-3,4-diol => an anthocyanidin with a 3-hydroxy group + H2O
3. H+ + 2 NAD(P)H + an anthocyanidin with a 3-hydroxy group => a (2R,3R)-flavan-3-ol + 2 NAD(P)+
4. a (2R,3R)-flavan-3-ol + UDP-α-D-glucose => H+ + UDP + a (2R,3R)-flavan-3-ol-3'-O-glucoside
   catalysed by: 8g009063
5. a (2R,3S,4S)-leucoanthocyanidin + H+ + NADPH => a (2R,3S)-flavan-3-ol + H2O + NADP+
   catalysed by: leucoanthocyanidin reductase
6. a (2R,3S)-flavan-3-ol + UDP-α-D-glucose => H+ + a (2R,3S)-flavan-3-ol-3'-O-glucoside + UDP
7. O2 + a (2R,3S)-flavan-3-ol-3'-O-glucoside + a (2R,3R)-flavan-3-ol-3'-O-glucoside => 2 H2O + a proanthocyanidin + 2 β-D-glucopyranose

Identifier: PWY-641
